Pathway: isopentenyl diphosphate biosynthesis via DXP pathway
Organism: Campylobacter curvus (strain 525.92)

Class: Isoprenoid biosynthesis

Sub-pathway: isopentenyl diphosphate from 1-deoxy-D-xylulose 5-phosphate
Step 1 of 6: 1-deoxy-D-xylulose 5-phosphate reductoisomerase, gene dxr (Ccur92_16920), UniProt A7H0K4, EC 1.1.1.267
  1-deoxy-D-xylulose 5-phosphate + NADPH + H(+) => 2-C-methyl-D-erythritol 4-phosphate + NADP(+) [RHEA:13717]
  Cofactors: Mg(2+), Mn(2+)
  Evidence for the pathway: by sequence model
Step 2 of 6: Bifunctional enzyme IspD/IspF, gene ispDF (Ccur92_13190), UniProt A7GZI1, EC 2.7.7.60, 4.6.1.12
  2-C-methyl-D-erythritol 4-phosphate + CTP + H(+) = 4-CDP-2-C-methyl-D-erythritol + diphosphate [RHEA:13429]
  4-CDP-2-C-methyl-D-erythritol 2-phosphate = 2-C-methyl-D-erythritol 2,4-cyclic diphosphate + CMP [RHEA:23864]
  Cofactors: a divalent metal cation
  Evidence for the pathway: by sequence model
Step 4 of 6: Bifunctional enzyme IspD/IspF, gene ispDF (Ccur92_13190), UniProt A7GZI1, EC 2.7.7.60, 4.6.1.12
  2-C-methyl-D-erythritol 4-phosphate + CTP + H(+) = 4-CDP-2-C-methyl-D-erythritol + diphosphate [RHEA:13429]
  4-CDP-2-C-methyl-D-erythritol 2-phosphate = 2-C-methyl-D-erythritol 2,4-cyclic diphosphate + CMP [RHEA:23864]
  Cofactors: a divalent metal cation
  Function: Bifunctional enzyme that catalyzes the formation of 4-diphosphocytidyl-2-C-methyl-D-erythritol from CTP and 2-C-methyl-D-erythritol 4-phosphate (MEP) (IspD), and catalyzes the conversion of 4-diphosphocytidyl-2-C-methyl-D-erythritol 2-phosphate (CDP-ME2P) to 2-C-methyl-D-erythritol 2,4-cyclodiphosphate (ME-CPP) with a corresponding release of cytidine 5-monophosphate (CMP) (IspF).
  Evidence for the pathway: by sequence model
Step 5 of 6: 4-hydroxy-3-methylbut-2-en-1-yl diphosphate synthase (flavodoxin), gene ispG (Ccur92_11920), UniProt A7GZ54, EC 1.17.7.3
  (2E)-4-hydroxy-3-methylbut-2-enyl diphosphate + oxidized [flavodoxin] + H2O + 2 H(+) = 2-C-methyl-D-erythritol 2,4-cyclic diphosphate + reduced [flavodoxin] [RHEA:43604]
  Cofactors: [4Fe-4S] cluster
  Function: Converts 2C-methyl-D-erythritol 2,4-cyclodiphosphate (ME-2,4cPP) into 1-hydroxy-2-methyl-2-(E)-butenyl 4-diphosphate.
  Evidence for the pathway: by sequence model
Step 6 of 6: 4-hydroxy-3-methylbut-2-enyl diphosphate reductase, gene ispH (Ccur92_05530), UniProt A7GXB5, EC 1.17.7.4
  isopentenyl diphosphate + 2 oxidized [2Fe-2S]-[ferredoxin] + H2O = (2E)-4-hydroxy-3-methylbut-2-enyl diphosphate + 2 reduced [2Fe-2S]-[ferredoxin] + 2 H(+) [RHEA:24488]
  dimethylallyl diphosphate + 2 oxidized [2Fe-2S]-[ferredoxin] + H2O = (2E)-4-hydroxy-3-methylbut-2-enyl diphosphate + 2 reduced [2Fe-2S]-[ferredoxin] + 2 H(+) [RHEA:24825]
  Cofactors: [4Fe-4S] cluster
  Function: Catalyzes the conversion of 1-hydroxy-2-methyl-2-(E)-butenyl 4-diphosphate (HMBPP) into a mixture of isopentenyl diphosphate (IPP) and dimethylallyl diphosphate (DMAPP). Acts in the terminal step of the DOXP/MEP pathway for isoprenoid precursor biosynthesis.
  Evidence for the pathway: by sequence model
